Relations of Homo sapiens UBTD1 in Comparative Toxicogenomics Database, through Pathway Commons
Pathway Commons computed the links between genes from records about chemicals. Many just mean that two genes share a chemical or a treatment in the cited papers.

UBTD1 has its expression controlled by PPARA [PMID 19710929].
UBTD1 is affected by FR900359 [PMID 37730182]; Lactic Acid [PMID 30851411]; N-methyl-4-phenylpyridinium [PMID 24810058]; acetylsalicylic acid [PMID 11906190]; aflatoxin B1 [PMID 27153756]; aristolochic acid A [PMID 33212167]; atrazine [PMID 22378314]; benzo[e]pyrene [PMID 30157460]; bisphenol A [PMID 31601247]; calcitriol [PMID 21592394]; lead(0) [PMID 28903495, 31636367]; methapyrilene [PMID 30157460]; ozone [PMID 35430440]; pirinixic acid [PMID 19710929]; testosterone [PMID 21592394]; trichostatin A [PMID 28542535]; urethane [PMID 28818685]; valproic acid [PMID 29154799].